How auxin induces ARF4 to promote the flowering pathway
Auxin-induced AUXIN RESPONSE FACTOR4 activates APETALA1 and FRUITFULL to promote flowering in woodland strawberry. Xiangxiang Dong, et al. Hortic Res. 2021;8:115. PMC8087778, F6

In woodland strawberry, auxin induces the expression of ARF4, and the ARF4 protein binds to and activates the AP1 and FUL promoters. The expression of AP1 and FUL initiates flowering. Symbols/abbreviations: ‘+’, promotion; AuxRE and HUD box, auxin-responsive element (ARF4 binding sites)
